Possible Homo sapiens genes, matched automatically to the figure's text: CTNNB1, APC, LRP6

Caption: Canonical WNT pathway components associated with disease.
Paper: WNT Signaling in Disease. Li Fang Ng, et al. Cells. 2019 Aug;8(8):826. PMC6721652, F3
Pathway figure: Canonical WNT pathway components associated with disease
